Relations of Homo sapiens SHCBP1L in Comparative Toxicogenomics Database, through Pathway Commons

SHCBP1L is affected by 17beta-estradiol [PMID 31614463]; benzo[a]pyrene [PMID 27901495]; methotrexate [PMID 24449571].